tetramethylpyrazine degradation

5 reactions in ModelSEED biochemistry, ordered through shared intermediates.

1. unnamed reaction (rxn40918): NADP + N-(3-hydroxybutan-2-yl)acetamide <=> NADPH + H+ + N-(3-oxobutan-2-yl)acetamide. dG'0 6.4 +/- 0.3 kcal/mol (eQuilibrator)
2. unnamed reaction (rxn47345): H2O + N-(3-hydroxybutan-2-yl)acetamide <=> Acetate + 3-amino-2-butanol. dG'0 -1.9 +/- 0.5 kcal/mol (eQuilibrator)
3. unnamed reaction (rxn45570): H2O + O2 + 3-amino-2-butanol => 4 CO2 + NH3. dG'0 -290.4 +/- 0.9 kcal/mol (Group contribution)
4. unnamed reaction (rxn48140): O2 + H+ + NADH-P-OR-NOP + 2,3,5,6,-tetramethyl-1,4-pyrazine <=> NAD-P-OR-NOP + (Z)-N,N'-(but-2-ene-2,3-diyl)diacetamide
5. unnamed reaction (rxn42614): H2O + (Z)-N,N'-(but-2-ene-2,3-diyl)diacetamide <=> Acetamide + N-(3-oxobutan-2-yl)acetamide

Classes: Nitroaromatic Compound Degradation; Aromatic Compound Degradation; Degradation/Utilization/Assimilation